Nonhomologous End-Joining (NHEJ)

Organism: Homo sapiens
Source: Reactome R-HSA-5693571; GO: double-strand break repair via nonhomologous end joining (GO:0006303)

Part of: DNA Double-Strand Break Repair

The nonhomologous end joining (NHEJ) pathway is initiated in response to the formation of DNA double-strand breaks (DSBs) induced by DNA-damaging agents, such as ionizing radiation. DNA DSBs are recognized by the MRN complex (MRE11A:RAD50:NBN), leading to ATM activation and ATM-dependent recruitment of a number of DNA damage checkpoint and repair proteins to DNA DSB sites (Lee and Paull 2005). The ATM phosphorylated MRN complex, MDC1 and H2AFX-containing nucleosomes (gamma-H2AX) serve as scaffolds for the formation of nuclear foci known as ionizing radiation induced foci (IRIF) (Gatei et al. 2000, Paull et al. 2000, Stewart et al. 2003, Stucki et al. 2005). Ultimately, both BRCA1:BARD1 heterodimers and TP53BP1 (53BP1) are recruited to IRIF (Wang et al. 2007, Pei et al. 2011, Mallette et al. 2012), which is necessary for ATM-mediated CHEK2 activation (Wang et al. 2002, Wilson et al. 2008). In G1 cells, TP53BP1 promotes NHEJ by recruiting RIF1 and PAX1IP, which displaces BRCA1:BARD1 and associated proteins from the DNA DSB site and prevents resection of DNA DSBs needed for homologous recombination repair (HRR) (Escribano-Diaz et al. 2013, Zimmermann et al. 2013, Callen et al. 2013). TP53BP1 also plays an important role in ATM-mediated phosphorylation of DCLRE1C (ARTEMIS) (Riballo et al. 2004, Wang et al. 2014). Ku70:Ku80 heterodimer (also known as the Ku complex or XRCC5:XRCC6) binds DNA DSB ends, competing away the MRN complex and preventing MRN-mediated resection of DNA DSB ends (Walker et al. 2001, Sun et al. 2012). The catalytic subunit of the DNA-dependent protein kinase (DNA-PKcs, PRKDC) is then recruited to DNA-bound Ku to form the DNA-PK holoenzyme. Two DNA-PK complexes, one at each side of the break, bring DNA DSB ends together, joining them in a synaptic complex (Gottlieb 1993, Yoo and Dynan 2000). DNA-PK complex recruits DCLRE1C (ARTEMIS) to DNA DSB ends (Ma et al. 2002). PRKDC-mediated phosphorylation of DCLRE1C, as well as PRKDC autophosphorylation, enables DCLRE1C to trim 3'- and 5'-overhangs at DNA DSBs, preparing them for ligation (Ma et al. 2002, Ma et al. 2005, Niewolik et al. 2006). The binding of inositol phosphate may additionally stimulate the catalytic activity of PRKDC (Hanakahi et al. 2000). Other factors, such as polynucleotide kinase (PNK), TDP1 or TDP2 may remove unligatable damaged nucleotides from 5'- and 3'-ends of the DSB, converting them to ligatable substrates (Inamdar et al. 2002, Gomez-Herreros et al. 2013). DNA ligase 4 (LIG4) in complex with XRCC4 (XRCC4:LIG4) is recruited to ligatable DNA DSB ends together with the XLF (NHEJ1) homodimer and DNA polymerases mu (POLM) and/or lambda (POLL) (McElhinny et al. 2000, Hsu et al. 2002, Malu et al. 2002, Ahnesorg et al. 2006, Mahajan et al. 2002, Lee et al. 2004, Fan and Wu 2004). After POLL and/or POLM fill 1- or 2-nucleotide long single strand gaps at aligned DNA DSB ends, XRCC4:LIG4 performs the ligation of broken DNA strands, thus completing NHEJ. The presence of NHEJ1 homodimer facilitates the ligation step, especially at mismatched DSB ends (Tsai et al. 2007). Depending on other types of DNA damage present at DNA DSBs, NHEJ can result in error-free products, produce dsDNA with microdeletions and/or mismatched bases, or result in translocations (reviewed by Povrik et al. 2012).
References, PMID: 23505375, 23727112, 22373579, 14561766, 10959836, 19001859, 11493912, 11955432, 10757784, 23306437, 22529269, 16377563, 12509254, 12607005, 17470781, 16914548, 16439205, 23333306, 11030616, 10802669, 17525340, 12364621, 8422676, 15451442, 21293379, 10572166, 22179609, 15790808, 25512557, 16093244, 12023295, 12077346, 15574327

Steps in order:

Step 1. RIF1 and PAX1IP bind TP53BP1 at DNA DSBs
RIF1 binds TP53BP1 phosphorylated by ATM at DNA double strand breaks (DSBs). RIF1 binding interferes with the accumulation of BRCA1:BARD1 heterodimers and associated proteins at DNA DSBs. Therefore, TP53BP1-mediated recruitment of RIF1 prevents RBBP8 (CtIP) binding to BRCA1:BARD1 and the subsequent resection of DNA DSBs. The action of RIF1 and TP53BP1 promotes non-homologous end joining (NHEJ) of DNA DSBs during G1 phase of the cell cycle, when sister chromatids are not available for homologous recombination-mediated repair (Zimmermann et al. 2013, Escribano-Diaz et al. 2013).
Similar to RIF1, PAX1IP (PTIP) is also recruited to DNA DSBs through interaction with ATM-phosphorylated TP53BP1. Since RIF1 and PAX1IP interact with different phosphorylated sites on TP53BP1, they can simultaneously bind TP53BP1 and colocalize in the majority of TP53BP1 foci. PAX1IP contributes to inhibition of DNA DSB resection mediated by BRCA1-recruited RBBP8 (CtIP) (Callen et al. 2013).
Equation: PAXIP1 + RIF1 + DNA DNA DSBs:p-MRN:p-S1981,Ac-K3016-ATM:KAT5:K63PolyUb-K14,K16,p-S139-H2AFX,Me2K21-HIST1H4A-Nucleosome:p-5T-MDC1:p-S102-WHSC1:RNF8:Zn2+:SUMO1:p-T4827-HERC2:UBE2N:UBE2V2:RNF168:PIAS4:p-S25,S1778-TP53BP1:p-5S,2T-BRCA1-A complex => BRCC3 + UIMC1 + DNA DNA DSBs:p-MRN:p-S1981,Ac-K3016-ATM:KAT5:K63PolyUb-K14,K16,p-S139-H2AFX,Me2K21-HIST1H4A-Nucleosome:p-5T-MDC1:p-S102-WHSC1:RNF8:Zn2+:SUMO1:p-T4827-HERC2:UBE2N:UBE2V2:RNF168:PIAS4:p-S25,S1778-TP53BP1:RIF1:PAXIP1 + p-S406-ABRA1 (ABRAXAS1) + BRE (BABAM2) + p-5S-BRCA1:p-2T-BARD1 + BABAM1
Location: nucleoplasm
Where:
  DNA DNA DSBs:p-MRN:p-S1981,Ac-K3016-ATM:KAT5:K63PolyUb-K14,K16,p-S139-H2AFX,Me2K21-HIST1H4A-Nucleosome:p-5T-MDC1:p-S102-WHSC1:RNF8:Zn2+:SUMO1:p-T4827-HERC2:UBE2N:UBE2V2:RNF168:PIAS4:p-S25,S1778-TP53BP1:p-5S,2T-BRCA1-A complex = complex of DNA DNA DSBs:p-MRN:p-S1981,Ac-K3016-ATM:KAT5:K63PolyUb-K14,K16,p-S139-H2AFX,Me2K21-HIST1H4A-Nucleosome:p-5T-MDC1:p-S102-WHSC1:RNF8:Zn2+:SUMO1:p-T4827-HERC2:UBE2N:UBE2V2:RNF168:PIAS4:p-S25,S1778-TP53BP1, p-5S,2T-BRCA1-A Complex
  DNA DNA DSBs:p-MRN:p-S1981,Ac-K3016-ATM:KAT5:K63PolyUb-K14,K16,p-S139-H2AFX,Me2K21-HIST1H4A-Nucleosome:p-5T-MDC1:p-S102-WHSC1:RNF8:Zn2+:SUMO1:p-T4827-HERC2:UBE2N:UBE2V2:RNF168:PIAS4:p-S25,S1778-TP53BP1 = complex of p-S25,S1778-TP53BP1, DNA DSBs:p-MRN:p-S1981,Ac-K3016-ATM:KAT5:K63PolyUb-K14,K16,p-S139-H2AFX,Me2K21-HIST1H4A-Nucleosome:p-5T-MDC1:p-S102-WHSC1:RNF8:Zn2+:SUMO1:p-T4827-HERC2:UBE2N:UBE2V2:RNF168:PIAS4
  p-S25,S1778-TP53BP1: with O-phospho-L-serine at 25, O-phospho-L-serine at 1778
  DNA DSBs:p-MRN:p-S1981,Ac-K3016-ATM:KAT5:K63PolyUb-K14,K16,p-S139-H2AFX,Me2K21-HIST1H4A-Nucleosome:p-5T-MDC1:p-S102-WHSC1:RNF8:Zn2+:SUMO1:p-T4827-HERC2:UBE2N:UBE2V2:RNF168:PIAS4 = complex of DNA DSBs:p-MRN:p-S1981,Ac-K3016-ATM:KAT5:K63PolyUb-K14,K16,p-S139-H2AFX,Me2K21-HIST1H4A-Nucleosome:p-5T-MDC1:p-S102-WHSC1, RNF8:Zn2+:SUMO1:p-T4827-HERC2:UBE2N:UBE2V2, PIAS4, RNF168
  DNA DSBs:p-MRN:p-S1981,Ac-K3016-ATM:KAT5:K63PolyUb-K14,K16,p-S139-H2AFX,Me2K21-HIST1H4A-Nucleosome:p-5T-MDC1:p-S102-WHSC1 = complex of p-S102-WHSC1 (NSD2), DNA DSBs:p-MRN:p-S1981,Ac-K3016-ATM:KAT5:K63PolyUb-K14,K16,p-S139-H2AFX,Me2K21-HIST1H4A-Nucleosome:p-5T-MDC1
  p-S102-WHSC1 (NSD2): with O-phospho-L-serine at 102
  DNA DSBs:p-MRN:p-S1981,Ac-K3016-ATM:KAT5:K63PolyUb-K14,K16,p-S139-H2AFX,Me2K21-HIST1H4A-Nucleosome:p-5T-MDC1 = complex of p-5T-MDC1 homodimer, DNA DSBs:p-MRN:p-S1981,Ac-K3016-ATM:KAT5:K63PolyUb-K14,K16,p-S139-H2AFX,Me2K21-HIST1H4A-Nucleosome
  p-5T-MDC1 homodimer = complex of 2 p-5T-MDC1
  p-5T-MDC1: with O-phospho-L-threonine at 4, O-phospho-L-threonine at 699, O-phospho-L-threonine at 719, O-phospho-L-threonine at 752, O-phospho-L-threonine at 765
  DNA DSBs:p-MRN:p-S1981,Ac-K3016-ATM:KAT5:K63PolyUb-K14,K16,p-S139-H2AFX,Me2K21-HIST1H4A-Nucleosome = complex of DNA DSB:p-MRN:p-S1981,Ac-K3016-ATM:KAT5, K63PolyUb:K14,K16,p-S139-H2AFX,Me2K21-HIST1H4A-Nucleosome
  DNA DSB:p-MRN:p-S1981,Ac-K3016-ATM:KAT5 = complex of KAT5, DNA DSBs:p-MRN, p-S1981,Ac-K3016-ATM
  DNA DSBs:p-MRN = complex of DNA double-strand break ends, p-MRN
  p-MRN = complex of MRE11A, p-S343-NBN, RAD50
  p-S343-NBN: with O-phospho-L-serine at 343
  p-S1981,Ac-K3016-ATM: with O-phospho-L-serine at 1981, N6-acetyl-L-lysine at 3016
  K63PolyUb:K14,K16,p-S139-H2AFX,Me2K21-HIST1H4A-Nucleosome = complex of 2 Me2K21-HIST1H4 (H4C1), 2 Histone H2B, 2 HIST3H3 (H3-4), 2 Ub,gamma-H2AX
  Me2K21-HIST1H4 (H4C1): with N6,N6-dimethyl-L-lysine at 21
  Histone H2B = any of HIST1H2BK, HIST3H2BB, HIST1H2BA (H2BC1), HIST1H2BC (H2BC4), HIST1H2BD (H2BC5), HIST1H2BL, HIST1H2BN, HIST1H2BM, HIST1H2BB (H2BC3), HIST1H2BH (H2BC9), HIST1H2BO, HIST2H2BE, HIST1H2BJ, H2BFS (H2BC12L)
  Ub,gamma-H2AX: with O-phospho-L-serine at 140, ubiquitinylated lysine at 14, ubiquitinylated lysine at 16
  RNF8:Zn2+:SUMO1:p-T4827-HERC2:UBE2N:UBE2V2 = complex of RNF8:Zn2+:SUMO1:p-T4827-HERC2, UBC13:MMS2
  RNF8:Zn2+:SUMO1:p-T4827-HERC2 = complex of RNF8:Zn2+, p-T4827,SUMO1-HERC2
  RNF8:Zn2+ = complex of 2 Zn2+, 2 RNF8
  p-T4827,SUMO1-HERC2: with sumoylated lysine, O-phospho-L-threonine at 4827
  UBC13:MMS2 = complex of UBE2N(1-152), UBE2V2
  p-5S,2T-BRCA1-A Complex = complex of BRCC3, UIMC1, p-S406-ABRA1 (ABRAXAS1), BRE (BABAM2), p-5S-BRCA1:p-2T-BARD1, BABAM1
  p-S406-ABRA1 (ABRAXAS1): with O-phospho-L-serine at 406
  p-5S-BRCA1:p-2T-BARD1 = any of p-S988,S1387,S1423,S1457,S1524-BRCA1:p-T714,T734-BARD1, K6PolyUb,p-5S-BRCA1:K6PolyUb,p-2T-BARD1
  p-S988,S1387,S1423,S1457,S1524-BRCA1:p-T714,T734-BARD1 = complex of p-T714,T734-BARD1, p-5S-BRCA1
  p-T714,T734-BARD1: with O-phospho-L-threonine at 714, O-phospho-L-threonine at 734
  p-5S-BRCA1: with O-phospho-L-serine at 988, O-phospho-L-serine at 1387, O-phospho-L-serine at 1423, O-phospho-L-serine at 1457, O-phospho-L-serine at 1524
  K6PolyUb,p-5S-BRCA1:K6PolyUb,p-2T-BARD1 = complex of K6PolyUb,p-T714,T734-BARD1, K6PolyUb,p-5S-BRCA1
  K6PolyUb,p-T714,T734-BARD1: with ubiquitinylated lysine, O-phospho-L-threonine at 714, O-phospho-L-threonine at 734
  K6PolyUb,p-5S-BRCA1: with O-phospho-L-serine at 988, O-phospho-L-serine at 1387, O-phospho-L-serine at 1423, O-phospho-L-serine at 1457, O-phospho-L-serine at 1524, ubiquitinylated lysine
  DNA DNA DSBs:p-MRN:p-S1981,Ac-K3016-ATM:KAT5:K63PolyUb-K14,K16,p-S139-H2AFX,Me2K21-HIST1H4A-Nucleosome:p-5T-MDC1:p-S102-WHSC1:RNF8:Zn2+:SUMO1:p-T4827-HERC2:UBE2N:UBE2V2:RNF168:PIAS4:p-S25,S1778-TP53BP1:RIF1:PAXIP1 = complex of PAXIP1, RIF1, DNA DNA DSBs:p-MRN:p-S1981,Ac-K3016-ATM:KAT5:K63PolyUb-K14,K16,p-S139-H2AFX,Me2K21-HIST1H4A-Nucleosome:p-5T-MDC1:p-S102-WHSC1:RNF8:Zn2+:SUMO1:p-T4827-HERC2:UBE2N:UBE2V2:RNF168:PIAS4:p-S25,S1778-TP53BP1
References, PMID: 23727112, 23333306, 23306437
Follows, from another pathway: CHEK2 phosphorylates BRCA1 (in Recruitment and ATM-mediated phosphorylation of repair and signaling proteins at DNA double strand breaks)
Followed by: step 2, step 5

Step 2. Association of Ku heterodimer with ends of DNA double-strand break
Ionizing radiation (IR) induces single-strand breaks, i.e., cleavage of the phosphodiester backbone. When two single-strand breaks occur within approximately 10 base pairs, a DNA double-strand break (DSB) results. IR-induced DSBs are complex DNA damage lesions, frequently containing base damage, 5'-OH groups, and 3'-hydroxy or phosphoglycolate groups that must be removed prior to ligation in the final step of NHEJ (Friedberg et al, 1995; Nikjoo et al, 2001; Valerie and Povirk, 2003). The Ku70/80 heterodimer (XRCC5:XRCC6) (Walker et al., 2001) binds to the ends of the double-strand break. Ku can translocate inwards from the site of the break in an ATP-independent manner (reviewed in Dynan and Yoo, 1998). Binding of XRCC5:XRCC6 to DNA DSBs competes away the MRN complex and associated proteins from the DNA DSB (Sun et al. 2012).
Equation: 2 XRCC5:XRCC6 + DNA DNA DSBs:p-MRN:p-S1981,Ac-K3016-ATM:KAT5:K63PolyUb-K14,K16,p-S139-H2AFX,Me2K21-HIST1H4A-Nucleosome:p-5T-MDC1:p-S102-WHSC1:RNF8:Zn2+:SUMO1:p-T4827-HERC2:UBE2N:UBE2V2:RNF168:PIAS4:p-S25,S1778-TP53BP1:RIF1:PAXIP1 => RIF1 + RNF168 + RNF8:Zn2+ + p-MRN + p-T4827,SUMO1-HERC2 + p-S102-WHSC1 (NSD2) + KAT5 + p-S25,S1778-TP53BP1 + p-5T-MDC1 homodimer + PAXIP1 + PIAS4 + UBC13:MMS2 + K63PolyUb:K14,K16,p-S139-H2AFX,Me2K21-HIST1H4A-Nucleosome + p-S1981,Ac-K3016-ATM + XRCC5:XRCC6:DNA DSBs
Location: nucleoplasm
Where:
  XRCC5:XRCC6 = complex of XRCC5, XRCC6
  XRCC5:XRCC6:DNA DSBs = complex of DNA double-strand break ends, 2 XRCC5:XRCC6
References, PMID: 9512523, 12947387, 11604075, 22179609, 11493912
Followed by: step 3

Step 3. Association of DNA-PKcs with Ku-bound ends of DNA double-strand breaks - synapsis
DNA-PKcs (PRKDC) is recruited to the Ku70:Ku80:DNA double strand break ends complex (XRCC5:XRCC6:DNA DSBs) (Gottlieb and Jackson, 1993), causing Ku to translocate inwards (away from the break) approximately 10 bp (Yoo and Dynan, 1999). This forms the DNA-PK complex (DNA-PKcs plus Ku70/Ku80) at each end of the DSB. Two DNA-PK complexes, one on either side of the DSB, interact to bring the DNA ends together.
Equation: 2 PRKDC + XRCC5:XRCC6:DNA DSBs => DNA-PK holoenzyme
Location: nucleoplasm
Where:
  DNA-PK holoenzyme = complex of DNA double-strand break ends, 2 PRKDC:XRCC5:XRCC6 heterotrimer
  PRKDC:XRCC5:XRCC6 heterotrimer = complex of XRCC5:XRCC6, PRKDC
References, PMID: 8422676, 10572166
Followed by: step 4

Step 4. DNA-PKcs autophosphorylates
Autophosphorylation of DNA-PKcs (PRKDC) is required for NHEJ in vivo, especially for endonucleolytic processing of DNA double strand break ends, which makes them suitable for ligation (Chan et al, 2002; Ding et al, 2003). In vivo, PRKDC autophosphorylates at threonine residues T2609, T2638 and T2647, and serine residue S2612 (Douglas et al. 2002).
Equation: ATP + DNA-PK holoenzyme => ADP + p-T2609,S2612,T2638,T2647-PRKDC:XRCC5:XRCC6:DNA DSB ends
Location: nucleoplasm
Catalysed by: DNA-PK holoenzyme, protein serine/threonine kinase activity (EC 2.7.11.-)
Where:
  p-T2609,S2612,T2638,T2647-PRKDC:XRCC5:XRCC6:DNA DSB ends = complex of DNA double-strand break ends, 2 p-T2609,S2612,T2638,T2647-PRKDC:XRCC5:XRCC6 heterotrimer
  p-T2609,S2612,T2638,T2647-PRKDC:XRCC5:XRCC6 heterotrimer = complex of XRCC5:XRCC6, p-T2609,S2612,T2638,T2647-PRKDC
  p-T2609,S2612,T2638,T2647-PRKDC: with O-phospho-L-threonine at 2609, O-phospho-L-serine at 2612, O-phospho-L-threonine at 2638, O-phospho-L-threonine at 2647
References, PMID: 12231622, 12186630, 12897153
Followed by: step 7

Step 5. TP53BP1 recruits DCLRE1C to ATM
TP53BP1 is required for the recruitment of DCLRE1C (ARTEMIS) to DNA double strand breaks (DSBs) and ATM-mediated phosphorylation of DCLRE1C (Riballo et al. 2004). DCRLE1C directly interacts with the TP53BP1-binding protein PAX1IP (PTIP) (Wang et al. 2014).
Equation: DNA DNA DSBs:p-MRN:p-S1981,Ac-K3016-ATM:KAT5:K63PolyUb-K14,K16,p-S139-H2AFX,Me2K21-HIST1H4A-Nucleosome:p-5T-MDC1:p-S102-WHSC1:RNF8:Zn2+:SUMO1:p-T4827-HERC2:UBE2N:UBE2V2:RNF168:PIAS4:p-S25,S1778-TP53BP1:RIF1:PAXIP1 + DCLRE1C => DNA DNA DSBs:p-MRN:p-S1981,Ac-K3016-ATM:KAT5:K63PolyUb-K14,K16,p-S139-H2AFX,Me2K21-HIST1H4A-Nucleosome:p-5T-MDC1:p-S102-WHSC1:RNF8:Zn2+:SUMO1:p-T4827-HERC2:UBE2N:UBE2V2:RNF168:PIAS4:p-S25,S1778-TP53BP1:RIF1:PAX1IP:DCLRE1C
Location: nucleoplasm
Where:
  DNA DNA DSBs:p-MRN:p-S1981,Ac-K3016-ATM:KAT5:K63PolyUb-K14,K16,p-S139-H2AFX,Me2K21-HIST1H4A-Nucleosome:p-5T-MDC1:p-S102-WHSC1:RNF8:Zn2+:SUMO1:p-T4827-HERC2:UBE2N:UBE2V2:RNF168:PIAS4:p-S25,S1778-TP53BP1:RIF1:PAX1IP:DCLRE1C = complex of DNA DNA DSBs:p-MRN:p-S1981,Ac-K3016-ATM:KAT5:K63PolyUb-K14,K16,p-S139-H2AFX,Me2K21-HIST1H4A-Nucleosome:p-5T-MDC1:p-S102-WHSC1:RNF8:Zn2+:SUMO1:p-T4827-HERC2:UBE2N:UBE2V2:RNF168:PIAS4:p-S25,S1778-TP53BP1:RIF1:PAXIP1, DCLRE1C
References, PMID: 15574327, 25512557
Followed by: step 6

Step 6. Activated ATM phosphorylates DCLRE1C
Activated ATM phosphorylates DCLRE1C (ARTEMIS) at serine residue S645. S645 phosphorylation is necessary for the function of DCLRE1C in non-homologous end joining (NHEJ) (Riballo et al. 2004, Poinsignon et al. 2004, Chen et al. 2005).
Equation: DNA DNA DSBs:p-MRN:p-S1981,Ac-K3016-ATM:KAT5:K63PolyUb-K14,K16,p-S139-H2AFX,Me2K21-HIST1H4A-Nucleosome:p-5T-MDC1:p-S102-WHSC1:RNF8:Zn2+:SUMO1:p-T4827-HERC2:UBE2N:UBE2V2:RNF168:PIAS4:p-S25,S1778-TP53BP1:RIF1:PAX1IP:DCLRE1C + ATP => ADP + DNA DNA DSBs:p-MRN:p-S1981,Ac-K3016-ATM:KAT5:K63PolyUb-K14,K16,p-S139-H2AFX,Me2K21-HIST1H4A-Nucleosome:p-5T-MDC1:p-S102-WHSC1:RNF8:Zn2+:SUMO1:p-T4827-HERC2:UBE2N:UBE2V2:RNF168:PIAS4:p-S25,S1778-TP53BP1:RIF1:PAXIP1 + p-S645-DCLRE1C
Location: nucleoplasm
Catalysed by: DNA DNA DSBs:p-MRN:p-S1981,Ac-K3016-ATM:KAT5:K63PolyUb-K14,K16,p-S139-H2AFX,Me2K21-HIST1H4A-Nucleosome:p-5T-MDC1:p-S102-WHSC1:RNF8:Zn2+:SUMO1:p-T4827-HERC2:UBE2N:UBE2V2:RNF168:PIAS4:p-S25,S1778-TP53BP1:RIF1:PAX1IP:DCLRE1C, protein serine/threonine kinase activity (active unit: p-S1981,Ac-K3016-ATM) (EC 2.7.11.-)
Where:
  p-S645-DCLRE1C: with O-phospho-L-serine at 645
References, PMID: 15723659, 15574327, 15468306
Followed by: step 7

Step 7. DCLRE1C binds PRKDC:XRCC5:XRCC6 at DNA DSBs
DCLRE1C (ARTEMIS) forms a stable complex with PRKDC (DNA-PKcs), even in the absence of DNA ends (Ma et al. 2002). Autophosphorylation of PRKDC as well as ATM-mediated phosphorylation of DCLRE1C are not prerequisites for the interaction of PRKDC and DCLRE1C (Ding et al.2003).
Equation: p-S645-DCLRE1C + p-T2609,S2612,T2638,T2647-PRKDC:XRCC5:XRCC6:DNA DSB ends => p-T2609,S2612,T2638,T2647-PRKDC:XRCC5:XRCC6:p-S645-DCLRE1C:DNA DSB ends
Location: nucleoplasm
Where:
  p-T2609,S2612,T2638,T2647-PRKDC:XRCC5:XRCC6:p-S645-DCLRE1C:DNA DSB ends = complex of p-S645-DCLRE1C, p-T2609,S2612,T2638,T2647-PRKDC:XRCC5:XRCC6:DNA DSB ends
References, PMID: 12897153, 11955432
Followed by: step 8

Step 8. PRKDC phosphorylates DCLRE1C at DNA DSBs
PRKDC (DNA-PKcs) phosphorylates DCLRE1C (ARTEMIS) at least on serine residue S516, and this phosphorylation is necessary for the activation of DCLRE1C endonucleolytic activity (Ma et al. 2002, Ma et al. 2005, Soubeyrand et al. 2006) as it relieves an autoinhibitory conformation of DCLRE1C (Niewolik et al. 2006).
Equation: p-T2609,S2612,T2638,T2647-PRKDC:XRCC5:XRCC6:p-S645-DCLRE1C:DNA DSB ends + ATP => ADP + p-T2609,S2612,T2638,T2647-PRKDC:XRCC5:XRCC6:p-S516,S645-DCLRE1C:DNA DSB ends
Location: nucleoplasm
Catalysed by: p-T2609,S2612,T2638,T2647-PRKDC:XRCC5:XRCC6:p-S645-DCLRE1C:DNA DSB ends, protein serine/threonine kinase activity (active unit: p-T2609,S2612,T2638,T2647-PRKDC) (EC 2.7.11.-)
Where:
  p-T2609,S2612,T2638,T2647-PRKDC:XRCC5:XRCC6:p-S516,S645-DCLRE1C:DNA DSB ends = complex of p-S516,S645-DCLRE1C, p-T2609,S2612,T2638,T2647-PRKDC:XRCC5:XRCC6:DNA DSB ends
  p-S516,S645-DCLRE1C: with O-phospho-L-serine at 645, O-phospho-L-serine at 516
References, PMID: 16914548, 16600297, 11955432, 16093244
Followed by: step 9

Step 9. DCLRE1C (ARTEMIS) processes DNA DSB ends
DCLRE1C (ARTEMIS) possesses an intrinsic 5' to 3' exonuclease activity. Upon binding to PRKDC (DNA-PKcs) at DNA double strand breaks (DSBs) and undergoing PRKDC-mediated phosphorylation, DCLRE1C acquires endonucleolytic activity towards 5' and 3' overhangs at DNA double strand breaks, and it also acquires a hairpin opening activity (Ma et al. 2002, Ma et al. 2005). Autophosphorylation of PRKDC, although not required for the kinase activity of PRKDC, is needed for the activation of the endonucleolytic activity of DCLRE1C, probably by inducing a conformational change in PRKDC that provides DCLRE1C with access to DNA ends (Goodarzi et al. 2006, Niewolik et al. 2006, Jiang et al. 2015).
Equation: p-T2609,S2612,T2638,T2647-PRKDC:XRCC5:XRCC6:p-S516,S645-DCLRE1C:DNA DSB ends => p-T2609,S2612,T2638,T2647-PRKDC:XRCC5:XRCC6:p-S516,S645-DCLRE1C:Trimmed DNA DSB ends
Location: nucleoplasm
Catalysed by: p-T2609,S2612,T2638,T2647-PRKDC:XRCC5:XRCC6:p-S516,S645-DCLRE1C:DNA DSB ends, endonuclease activity (active unit: p-S516,S645-DCLRE1C)
Where:
  p-T2609,S2612,T2638,T2647-PRKDC:XRCC5:XRCC6:p-S516,S645-DCLRE1C:Trimmed DNA DSB ends = complex of p-S516,S645-DCLRE1C, 2 p-T2609,S2612,T2638,T2647-PRKDC:XRCC5:XRCC6 heterotrimer, Trimmed DNA DSB ends
References, PMID: 16914548, 25818648, 11955432, 16093244, 16874298
Followed by: step 10

Step 10. TDP1 and TDP2 process unligatable DSB ends
Free radical-induced DNA double strand breaks (DSBs) frequently have unligatable 3'-phosphoglycolate termini, while topoisomerase II (TOP2) inhibition produces unligatable 5'-ends, with a 5'-phosphotyrosil bond between the DNA DSB 5'-end and TOP2 (reviewed by Povirk 2012). Tyrosyl-DNA phosphodiesterase TDP1 is able to remove 3'-phosphoglycolate and plays an important role in non-homologous end joining (NHEJ) (Inamdar et al. 2002, Zhou et al. 2005, Zhou et al. 2009, Heo et al. 2015). Tyrosil-DNA phosphodiesterase TDP2 removes 5'-phosphotyrosine and is also involved in NHEJ (Gomez-Herreros et al. 2013).
Equation: p-T2609,S2612,T2638,T2647-PRKDC:XRCC5:XRCC6:p-S516,S645-DCLRE1C:Trimmed DNA DSB ends => p-T2609,S2612,T2638,T2647-PRKDC:XRCC5:XRCC6:p-S516,S645-DCLRE1C:Ligatable DNA DSB ends
Location: nucleoplasm
Catalysed by: (TDP1,TDP2), phosphoric diester hydrolase activity (EC 3.1.4)
Where:
  p-T2609,S2612,T2638,T2647-PRKDC:XRCC5:XRCC6:p-S516,S645-DCLRE1C:Ligatable DNA DSB ends = complex of p-S516,S645-DCLRE1C, Ligatable DNA DSB ends, 2 p-T2609,S2612,T2638,T2647-PRKDC:XRCC5:XRCC6 heterotrimer
  (TDP1,TDP2) = any of Tdp1, TDP2
References, PMID: 23505375, 24236237, 19505854, 12023295, 25841101
Followed by: step 11

Step 11. XRCC4:LIG4, NHEJ1 and POLL or POLM bind DNA DSBs in NHEJ
A complex consisting of XRCC4 homodimer and DNA ligase IV (LIG4) (Sibanda et al. 2001) is recruited to the synaptic complex consisting of PRKDC (DNA-PKcs), XRCC5, XRCC6, DCLRE1C (ARTEMIS) and ligatable DNA double strand break (DSB) ends (Critchlow and Jackson 1997, Leber et al. 1998, Malu et al. 2012). XRCC4 directly interacts with XRCC5:XRCC6 (McElhinny et al. 2000, Hsu et al. 2002), while LIG4 directly interacts with PRKDC (Hsu et al. 2002) and DCLRE1C (Malu et al. 2012). NHEJ1 (XLF) homodimer binds XRCC4 and is recruited to DNA DSBs together with XRCC4 and LIG4, where it acts as a facilitator of LIG4 activity (Ahnesorg et al. 2006, Buck et al. 2006, Tsai et al. 2007, Li et al. 2008). DNA polymerases mu (POLM) or lambda (POLL) are recruited to DNA DSBs through interaction with the Ku complex (XRCC5:XRCC6) and XRCC4 (Mahajan et al. 2002, Lee et al. 2004, Fan and Wu 2004).
Equation: p-T2609,S2612,T2638,T2647-PRKDC:XRCC5:XRCC6:p-S516,S645-DCLRE1C:Ligatable DNA DSB ends + NHEJ1 homodimer + XRCC4:LIG4 + POLL,POLM => p-T2609,S2612,T2638,T2647-PRKDC:XRCC5:XRCC6:p-S516,S645-DCLRE1C:XRCC4:LIG4:NHEJ1:POLL,POLM:Ligatable DNA DSB ends
Location: nucleoplasm
Where:
  NHEJ1 homodimer = complex of 2 NHEJ1
  XRCC4:LIG4 = complex of XRCC4 homodimer, LIG4
  XRCC4 homodimer = complex of 2 XRCC4
  POLL,POLM = any of POLL, POLM
  p-T2609,S2612,T2638,T2647-PRKDC:XRCC5:XRCC6:p-S516,S645-DCLRE1C:XRCC4:LIG4:NHEJ1:POLL,POLM:Ligatable DNA DSB ends = complex of p-S516,S645-DCLRE1C, NHEJ1 homodimer, XRCC4:LIG4, Ligatable DNA DSB ends, POLL,POLM, 2 p-T2609,S2612,T2638,T2647-PRKDC:XRCC5:XRCC6 heterotrimer
References, PMID: 11702069, 15451442, 18046455, 16439204, 14561766, 10757784, 22529269, 12077346, 12509254, 17470781, 9430729, 9259561, 16439205
Followed by: step 12

Step 12. POLL or POLM extends aligned DNA DSB ends to fill gaps
DNA polymerases mu (POLM) and lambda (POLL) facilitate non-homologous end joining (NHEJ) of DNA double strand breaks (DSBs) by filling single strand (ss) gaps (usually 1- or 2- nucleotide gaps) present at DNA DSB ends positioned for ligation in the synaptic complex containing XRCC5:XRCC6 (Ku), PRKDC (DNA-PKcs), DCLRE1C (ARTEMIS), XRCC4:LIG4 and NHEJ1 (XLF) (Mahajan et al. 2002, Lee et al. 2004, Fan and Wu 2004, McElhinny et al. 2005, Davis et al. 2008).
Equation: p-T2609,S2612,T2638,T2647-PRKDC:XRCC5:XRCC6:p-S516,S645-DCLRE1C:XRCC4:LIG4:NHEJ1:POLL,POLM:Ligatable DNA DSB ends + dNTP => PPi + p-T2609,S2612,T2638,T2647-PRKDC:XRCC5:XRCC6:p-S516,S645-DCLRE1C:XRCC4:LIG4:NHEJ1:POLL,POLM:Extended ligatable DNA DSB ends
Location: nucleoplasm
Catalysed by: p-T2609,S2612,T2638,T2647-PRKDC:XRCC5:XRCC6:p-S516,S645-DCLRE1C:XRCC4:LIG4:NHEJ1:POLL,POLM:Ligatable DNA DSB ends, DNA-directed DNA polymerase activity (active unit: POLL,POLM) (EC 2.7.7.7)
Where:
  dNTP = 2'-deoxyribonucleoside triphosphate
  p-T2609,S2612,T2638,T2647-PRKDC:XRCC5:XRCC6:p-S516,S645-DCLRE1C:XRCC4:LIG4:NHEJ1:POLL,POLM:Extended ligatable DNA DSB ends = complex of p-S516,S645-DCLRE1C, NHEJ1 homodimer, XRCC4:LIG4, POLL,POLM, 2 p-T2609,S2612,T2638,T2647-PRKDC:XRCC5:XRCC6 heterotrimer, Extended ligatable DNA DSB ends
References, PMID: 15451442, 16061182, 14561766, 18397950, 12077346
Followed by: step 13

Step 13. XRCC4:LIG4 ligates DNA DSB ends during NHEJ
The DNA ligase complex composed of DNA ligase 4 (LIG4) and the XRCC4 homodimer (Sibanda et al. 2000) catalyzes ligation of DNA double strand break (DSB) ends during non-homologous end joining (NHEJ). The XRCC4:LIG4 complex is recruited to NHEJ sites through interaction of its subunits with XRCC5:XRCC6 (Ku complex), PRKDC (DNA-PKcs) and DCLRE1C (ARTEMIS) (McElhinny et al. 2000, Hsu et al. 2002, Malu et al. 2012). Phosphorylation of XRCC4 by PRKDC may regulate the activity of the ligase complex (Lee et al. 2004). XRCC4:LIG4 can ligate incompatible DNA DSB ends, and may also ligate across single nucleotide gaps (Gu et al. 2007). The presence of the accessory protein NHEJ1 (XLF) facilitates XRCC4:LIG4 ligase activity, especially at mismatched DNA DSB ends (Ahnesorg et al. 2006, Buck et al. 2006, Tsai et al. 2007). Depending on other types of DNA damage present at DNA DSBs, NHEJ can result in error-free products, produce dsDNA with microdeletions and/or mismatched bases, or result in translocations (reviewed by Povirk 2012).
Equation: p-T2609,S2612,T2638,T2647-PRKDC:XRCC5:XRCC6:p-S516,S645-DCLRE1C:XRCC4:LIG4:NHEJ1:POLL,POLM:Extended ligatable DNA DSB ends => p-S516,S645-DCLRE1C + NHEJ1 homodimer + 2 XRCC5:XRCC6 + XRCC4:LIG4 + POLL,POLM + ds DNA, mutated dsDNA + 2 p-T2609,S2612,T2638,T2647-PRKDC
Location: nucleoplasm
Catalysed by: p-T2609,S2612,T2638,T2647-PRKDC:XRCC5:XRCC6:p-S516,S645-DCLRE1C:XRCC4:LIG4:NHEJ1:POLL,POLM:Extended ligatable DNA DSB ends, DNA ligase activity (active unit: LIG4) (EC 6.5.1)
Where:
  ds DNA, mutated dsDNA = any of Double Strand DNA, dsDNA with microdeletion, dsDNA with translocation
References, PMID: 11702069, 12509254, 24236237, 17470781, 16439204, 15177042, 9826654, 16439205, 17290226, 10757784, 22529269

Genes (51): ABRAXAS1, ATM, BABAM1, BABAM2, BARD1, BRCA1, BRCC3, DCLRE1C, H2AX, H2BC1, H2BC11, H2BC12, H2BC12L, H2BC13, H2BC14, H2BC15, H2BC17, H2BC21, H2BC26, H2BC3, H2BC4, H2BC5, H2BC9, H3-4, H4C1, HERC2, KAT5, LIG4, MDC1, MRE11, NBN, NHEJ1, NSD2, PAXIP1, PIAS4, POLL, POLM, PRKDC, RAD50, RIF1, RNF168, RNF8, TDP1, TDP2, TP53BP1, UBE2N, UBE2V2, UIMC1, XRCC4, XRCC5, XRCC6